Sphingolipid de novo biosynthesis

Organism: Homo sapiens
Source: Reactome R-HSA-1660661; GO: sphingolipid biosynthetic process (GO:0030148)

Part of: Sphingolipid metabolism

Glycosphingolipid biosynthesis is based on salvage of sphingolipids and de novo sphingolipid synthesis. Sphingoid-1-phosphate signalling molecules are synthesized through the same pathway, which starts with the transfer of a fatty acid onto serine. The diversity of products results from later dehydrogenation or hydroxylation of fatty acid moieties, as well as the usage of fatty acids of different lengths. Biosynthesis takes place in the endoplasmic reticulum lumen and the cytosol. Lipophilic products are transported to other membranes via a specialized transporter (CERT1) or the secretory pathway. Soluble sphingoid-1-phosphates are exported by multiple transporters in the plasma membrane (reviewed by Merrill 2002, Gault et al. 2010).
Evidence (PubMed): 12011104, 20919643

Steps, following the curated links (steps without a link are placed after those that make their inputs):

Reaction 1: PRKD1,2,3 phosphorylates CERT1-2
Cytosolic PRKD1, 2, and 3 (protein kinase D1, D2, and D3) catalyze the phosphorylation of serine residue 132 of isoform 2 of ceramide transfer protein (CERT1-2, aka COL4A3BP-2). Protein kinase D (PRKD) is a crucial regulator of secretory transport at the trans-Golgi network (TGN). Phosphorylation of COL4A3BP-2 reduces its ceramide transfer activity. PRKDs may, therefore, act as regulators of lipid homeostasis (Fugmann et al., 2007; Kumagai et al., 2014; Shimasaki et al., 2022; reviewed by Olayioye & Hausser, 2011; Kumagai & Hanada, 2019).
Reaction: CERT1-2 + ATP -> ADP + p-S132-CERT1-2 + H+
Location: cytosol
Catalyst: PRKD1,2,3, diacylglycerol-dependent, calcium-independent serine/threonine kinase activity (EC 2.7.11.13)
Where:
  p-S132-CERT1-2: with O-phospho-L-serine at 132
  PRKD1,2,3 = any of PRKD1, PRKD2, PRKD3
Evidence (PubMed): 35409383, 22226883, 17591919, 24569996, 31254361
Next: step 2

Reaction 2: CSNK1G2 phosphorylates p-CERT1-2
Cytosolic CSNK1G2 (casein kinase 1, gamma 2) catalyzes the phosphorylation of multiple serine and threonine residues of “CERT” (ceramide transfer protein) already phosphorylated on serine-132 (Tomishige et al. 2009). This reaction has the effect of inhibiting ceramide transport from the endoplasmic reticulum to the Golgi apparatus as multiphospho-CERT is unable to bind ceramides or associate with the Golgi membrane (reviewed by Kumagai & Hanada, 2019).
Reaction: p-S132-CERT1-2 + 2 ATP -> p-S,S132,T-CERT1-2 + 2 ADP + 2 H+
Location: cytosol
Catalyst: CSNK1G2, protein serine/threonine kinase activity (EC 2.7.11.-)
Where:
  p-S,S132,T-CERT1-2: with O-phospho-L-serine at 132, O-phospho-L-serine, O-phospho-L-threonine
Evidence (PubMed): 19005213, 31254361

Reaction 3: PPM1L dephosphorylates multiphospho-CERT1-2
Multiphospho-CERT (ceramide transfer protein) associates with the complex of VAPA/B (VAMP-associated proteins A or B) and PPM1L (protein phosphatase 1-like) in the endoplasmic reticulum membrane (Kawano et al. 2006; Saito et al. 2008; Kumagai & Hanada 2019), enabling PPM1L to catalyze the dephosphorylation of the multiphospho-CERT complex component (Saito et al. 2008; Kumagai & Hanada 2019). This dephosphorylation restores CERT’s ability to bind and transport ceramide.
Reaction: p-S,S132,T-CERT1-2 [cytosol] + PPM1L:VAPA/B dimer [endoplasmic reticulum membrane] + 3 H2O [cytosol] -> CERT1-2:PPM1L:VAPA/B dimer [endoplasmic reticulum membrane] + 3 Pi [cytosol]
Catalyst: PPM1L:VAPA/B dimer [endoplasmic reticulum membrane], protein serine/threonine phosphatase activity (active unit: PPM1L) (EC 3.1.3.16)
Where:
  PPM1L:VAPA/B dimer = complex of PPM1L, VAPA/B
  VAPA/B = any of VAPA(1-249), VAPB
  CERT1-2:PPM1L:VAPA/B dimer = complex of CERT1-2, PPM1L:VAPA/B dimer
Evidence (PubMed): 18165232, 31254361
Next: step 4

Reaction 4: CERT1-2 transfers CERA from the ER membrane to the Golgi membrane
CERT1-2 (ceramide transfer protein, isoform 2), an isoform of COL4A3BP, mediates the non-vesicular transfer of ceramide (CERA) from the endoplasmic reticulum (ER) membrane to the Golgi membrane at ER-Golgi membrane contact sites. This transfer is essential for cellular lipid homeostasis (Kumagai & Hanada 2019; Olayioye & Hausser 2012). CERT1-2 is associated with the cytosolic face of the ER membrane as part of a complex with PPM1L (protein phosphatase 1-like) (Saito et al. 2008) and VAPA or VAPB (VAMP-associated proteins A or B) (Kawano et al. 2006). The carboxyterminal START domain of CERT1-2 protein specifically binds ceramides (Hanada et al. 2003; Kudo et al. 2008). The PH domain of CERT1-2 can bridge the gap between the ER and the Golgi apparatus to transfer a CERA molecule extracted from the ER membrane to the Golgi (Hanada et al. 2003; Saito et al. 2008). CERT1-2-mediated ceramide transfer is positively regulated by OSBP (oxysterol binding protein), apparently through accumulation of phosphatidylinositol 4-phosphate (PI-4P) at membrane contact sites (Perry & Ridgway 2006; Goto et al. 2016).
Reaction: ceramide [endoplasmic reticulum membrane] -> ceramide [Golgi membrane]
Catalyst: CERT1-2:PPM1L:VAPA/B dimer [endoplasmic reticulum membrane], ceramide transfer activity (active unit: CERT1-2)
Activated by: OSBP [cytosol]
Where:
  ceramide = N-acylsphingoid
Evidence (PubMed): 18184806, 22226883, 14685229, 18165232, 26601944, 16571669, 16895911, 31254361
Next: step 5
Leads on, in another pathway, to: ACER2 hydrolyzes ceramide (Golgi) (in Sphingolipid catabolism); Vesicles transport GSL from Golgi to plasma membrane (in Glycosphingolipid transport)

Reaction 5: SGMS1 transfers phosphocholine onto ceramide
SGMS1 (sphingomyelin synthase 1) associated with the membrane of the Golgi apparatus catalyzes the reversible reaction of phosphatidylcholine and ceramide to form sphingomyelin and diacylglycerol. Phosphatidylcholine was identified as the source of the phosphocholine moiety donated to ceramide in this reaction in studies of the mouse enzyme in the 1970s (Diringer et al. 1972; Ullman and Radin 1974). SGMS1 is widely expressed in the body, and studies of cultured cells indicate that this reaction provides the primary source of cellular sphingomyelin (Yamaoka et al., 2004; Huitema et al., 2004; Tafesse et al., 2007; reviewed by Chen & Cao, 2017).
Reaction: ceramide + PC -> DAG + SPHM
Location: Golgi membrane
Catalyst: SGMS1, sphingomyelin synthase activity (EC 2.7.8.27)
Where:
  PC = 1,2-diacyl-sn-glycero-3-phosphocholine
  DAG = 1,2-diacyl-sn-glycerol
  SPHM = sphingomyelin
Evidence (PubMed): 14976195, 14685263, 4817756, 28742512, 4339164, 17449912

Reaction 6: SGMS2 transfers phosphocholine onto ceramide
SGMS2 (sphingomyelin synthase 2) catalyzes the reversible reaction of phosphatidylcholine and ceramide to form sphingomyelin and diacylglycerol. Most SGMS2 activity is associated with the plasma membrane, although active enzyme is also present in the Golgi apparatus (Tafesse et al. 2007; Villani et al. 2008; Ding et al. 2008). Phosphatidylcholine was identified as the source of the phosphocholine moiety donated to ceramide in this reaction in studies of the mouse enzyme in the 1970s (Diringer et al., 1972; Ullman and Radin, 1974). The association of SGMS2 with the plasma membrane appears to require palmitoylation of at least two cysteine residues near the carboxy terminus (Tani and Kuge, 2009). SGMS2 is widely expressed in the body, and while studies of cultured cells indicate that this is a minor source of cellular sphingomyelin, blockage of SGMS2 activity inhibits cell growth. SGMS2 deficiency causes forms of osteoporosis (CDL, MIM:126550; CDLSMD, MIM:126550) (Huitema et al., 2004; Tafesse et al., 2007; reviewed by Chen & Cao, 2017).
Reaction: ceramide + PC -> DAG + SPHM
Location: plasma membrane
Catalyst: 2xPalmC-SGMS2, sphingomyelin synthase activity (EC 2.7.8.27)
Where:
  2xPalmC-SGMS2: with S-palmitoyl-L-cysteine at 343, S-palmitoyl-L-cysteine at 348
Evidence (PubMed): 17982138, 14685263, 4817756, 28742512, 4339164, 17449912, 19233134
Follows, from another pathway: SMPD2 and 3 hydrolyze sphingomyelin (plasma membrane) (in Glycosphingolipid catabolism); GBA2 hydrolyzes GlcCer (plasma membrane) (in Glycosphingolipid catabolism); ENPP7 hydrolyzes sphingomyelin (in Glycosphingolipid catabolism)
Leads on, in another pathway, to: ENPP7 hydrolyzes sphingomyelin (in Glycosphingolipid catabolism); SMPD2 and 3 hydrolyze sphingomyelin (plasma membrane) (in Glycosphingolipid catabolism)

Reaction 7: SPTLC complexes transfer acyl-CoA onto serine
SPTLC (serine palmitoyltransferase) enzyme complexes associated with the endoplasmic reticulum membrane catalyze the reaction of acyl-CoA and serine to form a 3-ketosphingoid. Quantitatively, the most common ligand is palmitoyl-CoA (C16), but different isoforms of the complexes have specific activity toward the C12, C14, and C18 species (Han et al., 2009; Suzuki et al., 2022). SPTLC2 and SPTLC3 polypeptides exhibit enzyme activity when either is complexed with SPTLC1. SPTLC1 and 2 are abundant and widely expressed in human tissues, while SPTLC3 is expressed only in a smaller group of tissues and at variable levels. Analyses of complexes from cultured human cells and placenta suggested that the SPTLC heterodimers might associate with larger complexes (Hanada et al., 2000; Weiss and Stoffel, 1997; Hornemann et al. 2006, 2007; reviewed by Ikushiro & Hayashi, 2011; Lowther et al., 2012). Two novel small subunits (SPTSSA and SPTSSB) were identified, both of which enhance SPTLC activity >10-fold when bound to either of the SPTLC heterodimers (Han et al. 2009). Orosomucoid (ORM) proteins, first identified in yeast, associate with and negatively regulate SPTLC activity (Breslow et al. 2010; Han et al. 2010). The three human ORM proteins similarly bind and negatively regulate SPTLC activity (Breslow et al., 2010; reviewed by Davis et al., 2018). In particular, dysregulation of SPT activity by ORML3 appears to be involved with forms of obesity (reviewed by Brown & Spiegel, 2023). In serine deficiency, SPTLC transfers acyl-CoA onto alanine, and the resulting 1-deoxysphingoids ultimately get processed to 1-deoxyceramides (reviewed by Duan & Merrill, 2015).
Reaction: Ser [cytosol] + H+ [cytosol] + acyl-CoA [cytosol] -> CoA-SH [cytosol] + CO2 [cytosol] + 3-ketosphingoid [endoplasmic reticulum membrane]
Catalyst: SPTLC complexes [endoplasmic reticulum membrane], serine C-palmitoyltransferase activity (EC 2.3.1.50)
Negative regulators: ORMDL1,2,3 [endoplasmic reticulum membrane]
Where:
  Ser = L-serine zwitterion
  CoA-SH = coenzyme A(4-)
  3-ketosphingoid = 3-dehydrosphingoid base(1+)
  SPTLC complexes = any of PXLP-K-SPTLC1:PXLP-K379-SPTLC2:SPTSS, PXLP-K-SPTLC1:PXLP-K371-SPTLC3:SPTSS
  PXLP-K-SPTLC1:PXLP-K379-SPTLC2:SPTSS = complex of PXLP-K379-SPTLC2, PXLP-K-SPTLC1, SPTSSA,SPTSSB
  PXLP-K379-SPTLC2: with N6-pyridoxal phosphate-L-lysine at 379
  PXLP-K-SPTLC1: with N6-pyridoxal phosphate-L-lysine
  SPTSSA,SPTSSB = any of SPTSSA, SPTSSB
  PXLP-K-SPTLC1:PXLP-K371-SPTLC3:SPTSS = complex of PXLP-K-SPTLC1, PXLP-K371-SPTLC3, SPTSSA,SPTSSB
  PXLP-K371-SPTLC3: with N6-pyridoxal phosphate-L-lysine at 371
  ORMDL1,2,3 = any of ORMDL1, ORMDL2, ORMDL3
Evidence (PubMed): 9363775, 20182505, 30193828, 17331073, 22616865, 25947379, 35654151, 37003301, 10722674, 20212121, 17023427, 21315853, 19416851
Next: step 8

Reaction 8: KDSR reduces 3-ketosphingoid
KDSR (3-ketodihydrosphingosine reductase) enzyme associated with the cytosolic face of the endoplasmic reticulum membrane catalyzes the reduction of 3-ketosphingoid by NADPH to form sphingoid (Kihara and Igarashi 2004). Defects in KDSR or missing activity causes Erythrokeratodermia (EKVP4, MIM:617526), associated with sphingolipid dysregulation (Boyden et al., 2017). While there is no data on substrates other than 3-ketosphinganine, it is probable that KDSR has activity toward 3-ketosphingoids with other chain lengths than C16.
Reaction: NADPH [cytosol] + H+ [cytosol] + 3-ketosphingoid [endoplasmic reticulum membrane] -> sphingoid [cytoplasm] + NADP+ [cytosol]
Catalyst: KDSR [endoplasmic reticulum membrane], 3-dehydrosphinganine reductase activity (EC 1.1.1.102)
Evidence (PubMed): 15328338, 28575652
Next: step 9, step 14, step 13

Reaction 9: sphingoid + acyl-CoA => dihydroceramide + CoASH
Ceramide synthase enzymes (CerS, LASS) associated with the endoplasmic reticulum membrane catalyze the reaction of a sphingoid and a long-chain fatty acyl CoA such as stearyl-CoA to form a dihydroceramide and CoASH (Pewzner-Jung et al. 2006). Six human CerS genes have been identified; they differ in the identities of the fatty acyl CoAs that they use most efficiently as substrates (Lahiri and Futerman, 2005; Laviad et al., 2008; reviewed in Stiban et al., 2010; Mullen et al., 2012; Cingolani et al., 2016). Ceramide synthases have regulatory roles in the progression of many cancers and chemoresistance (reviewed in Brachtendorf et al., 2019; Zhang et al., 2023). As ceramides with different acyl chain lengths have specific functions in neuronal membranes, and the six CerS have different activities toward different acyl chain lengths, CerS expression patterns are involved in neurologic conditions (reviewed by Ben-David and Futerman, 2010). Missing CERS1 activity is the cause of progressive myoclonic epilepsy (EPM8, MIM:616230) (Vanni et al., 2014). Defects in CERS3 can cause a form of autosomal recessive congenital ichthyosis (ARCI9, MIM:615023) (Radner et al., 2013).
Reaction: sphingoid [cytoplasm] + acyl-CoA [cytosol] -> DHCE [endoplasmic reticulum membrane] + CoA-SH [cytosol] + H+ [cytosol]
Catalyst: LASS proteins [endoplasmic reticulum membrane], sphingosine N-acyltransferase activity (EC 2.3.1.24)
Where:
  DHCE = dihydroceramide
  LASS proteins = any of CERS1, CERS2, CERS3, CERS4, CERS5, CERS6
Evidence (PubMed): 23754960, 20502986, 24782409, 16100120, 20919646, 36947340, 22248339, 26248326, 18165233, 16793762, 30953657
Next: step 10, step 12

Reaction 10: DEGS1 dehydrogenates dihydroceramide
DEGS1 (DES1, sphingolipid delta(4)-desaturase 1 / “degenerative spermatocyte homolog 1”) enzyme associated with the cytosolic face of the endoplasmic reticulum catalyzes the desaturation of dihydroceramide to form ceramide (Cadena et al. 1997; Ternes et al. 2002). The stoichiometry and cofactor requirements of the reaction are inferred from those observed in studies of ceramide synthesis in vitro catalyzed by rat liver microsomes (Michel et al. 1997). Apparently, DEGS1 is part of an enzyme complex, together with non-heme cytochrome b5 carrying Fe2+, that provides the reduction equivalent, which is subsequently refreshed by NADH (Geeraert et al., 1997; reviewed by Fabrias et al., 2011). The reaction is necessary as a step in ceramide biosynthesis, dihydroceramides and their downstream products like dihydrosphingomyelins are biologically active, for example, as part of lipid rafts, and inhibition of DEGS1 is a therapeutic target in cancer treatment (reviewed by Fabrias et al., 2011; Tzou et al., 2023). Mutations in DEGS1 cause hypomyelinating leukodystrophy (HLD18, MIM:618404) (reviewed by Wong et al., 2023).
Reaction: DHCE [endoplasmic reticulum membrane] + O2 [cytosol] + 2 H+ [cytosol] + 2 CYB5B:Fe2+ [endoplasmic reticulum membrane] -> (4E)-CERA [endoplasmic reticulum membrane] + 2 CYB5B:Fe3+ [endoplasmic reticulum membrane] + 2 H2O [cytosol]
Catalyst: DEGS1 [endoplasmic reticulum membrane], sphingolipid delta-4 desaturase activity (EC 1.14.19.17)
Where:
  CYB5B:Fe2+ = complex of CYB5B, Fe2+
  (4E)-CERA = (4E)-unsatiated ceramide
  CYB5B:Fe3+ = complex of Fe3+, CYB5B
Evidence (PubMed): 9188692, 9355743, 9312549, 11937514, 37187315, 22200621, 37195341
Next: step 11
Leads on, in another pathway, to: ACER1 hydrolyzes ceramide (endoplasmic reticulum) (in Sphingolipid catabolism)

Reaction 11: SAMD8 transfers phosphatidyl from PE onto C16DH CER
Sphingolipids such as sphingomyelin (SM) are essential components of cellular membranes and dynamic regulators of many cellular processes in most organisms. Ceramides constitute the backbone of all sphingolipids and are synthesized on the cytosolic surface of the endoplasmic reticulum (ER) and then transported to the Golgi for conversion to SM. The ER-membrane resident protein sphingomyelin synthase-related protein 1 (SAMD8) catalyzes the synthesis of the SM analog ceramide phosphoethanolamine (CPE) in the ER lumen. SAMD8 only produces trace amounts of CPE, but blocking its catalytic activity causes a substantial rise in ER ceramide levels and a structural collapse of the early secretory pathway. SAMD8 is, therefore, a key regulator of ceramide homeostasis, functioning as a sensor rather than a converter of ceramides in the ER (Vacaru et al., 2009). SAMD8 self-associates into ER-resident trimers and hexamers (Cabukusta et al., 2017). The biological role of the produced CPE in humans needs to be better defined. However, it is the main sphingolipid in arthropods and some protozoa and bacteria (see review by Panewska et al., 2019).
Reaction: PE [endoplasmic reticulum lumen] + C16DH CER [endoplasmic reticulum lumen] -> CPE [endoplasmic reticulum lumen] + DAG [endoplasmic reticulum membrane]
Catalyst: SAMD8 trimer [endoplasmic reticulum membrane], ceramide phosphoethanolamine synthase activity (EC 2.7.8.48)
Where:
  PE = 1,2-diacyl-sn-glycero-3-phosphoethanolamine zwitterion
  C16DH CER = N-hexadecanoylsphinganine
  CPE = N-hexadecanoylsphinganine-1-phosphoethanolamine zwitterion
  SAMD8 trimer = complex of 3 SAMD8
Evidence (PubMed): 28120887, 19506037, 31067435

Reaction 12: DEGS2 oxygenates dihydroceramide
DEGS2 (sphingolipid C4-hydroxylase 2 / “degenerative spermatocyte homolog 2”) enzyme associated with the cytosolic face of the endoplasmic reticulum catalyzes the hydroxylation of dihydroceramide to form phytoceramide (Mizutani et al. 2004). DEGS2 appears not to be essential, with another unknown enzyme catalyzing the same reaction. The highest activity of DEGS2 is on long-chain (>= C21) dihydroceramides. DEGS2 also catalyzes the C4-dehydrogenation of dihydroceramide, but this activity is minor (Ota et al., 2023).
Reaction: DHCE [endoplasmic reticulum membrane] + O2 [cytosol] + H+ [cytosol] + CYB5B:Fe2+ [endoplasmic reticulum membrane] -> CYB5B:Fe3+ [endoplasmic reticulum membrane] + H2O [cytosol] + phytoceramide [endoplasmic reticulum membrane]
Catalyst: DEGS2 [endoplasmic reticulum membrane], sphingolipid C4-monooxygenase activity (EC 1.14.18.5)
Evidence (PubMed): 36907437, 15063729
Leads on, in another pathway, to: ACER3 hydrolyzes phytoceramide (in Sphingolipid catabolism)

Reaction 13: SPHK2 phosphorylates sphingoid
The cytosolic enzyme sphingosine kinase 2 (SPHK2) catalyzes the phosphorylation of sphingoids (SPG) to sphingoid 1-phosphate (S1P). The main product is sphingosine 1-phosphate, a bioactive lipid that acts extracellularly on G protein-coupled receptors of the S1P1/EDG-1 subfamily (Liu et al., 2000; reviewed by Siow & Wattenberg, 2011). Through alternative splicing, the isoforms of SK2a and SK2b are produced that show functional differences in their activity (reviewed by Hatoum et al., 2017). In contrast to pro-survival SPHK1, the BH3-only protein SPHK2 inhibits cell growth and enhances apoptosis (Maceyka et al., 2005).
Reaction: SPG [cytosol] + ATP [cytosol] -> ADP [cytosol] + H+ [cytosol] + S1P [cytoplasm]
Catalyst: SPHK2 [cytosol], lipid kinase activity
Negative regulators: SPHK2:SPHK2 inhibitors [cytosol]
Where:
  SPG = sphingoid base(1+)
  S1P = sphingoid 1-phosphate(1-)
  SPHK2:SPHK2 inhibitors = complex of SPHK2 inhibitors, SPHK2
  SPHK2 inhibitors = any of opaganib, ROMe, MP-A08, SLM6071469
  opaganib = opaganib [Guide to Pharmacology:6624]
  ROMe = ROMe [Guide to Pharmacology:6625]
  MP-A08 = MP-A08 [Guide to Pharmacology:10219]
  SLM6071469 = SLM6071469 [Guide to Pharmacology:10641]
Evidence (PubMed): 28415564, 16118219, 10751414, 21864225
Follows, from another pathway: ACER1 hydrolyzes ceramide (endoplasmic reticulum) (in Sphingolipid catabolism); PLPP1,2,3 dephosphorylate cytosolic sphingosine-1-phosphate (in Sphingolipid catabolism)
Next: step 16, step 15
Leads on, in another pathway, to: SGPP1,2 dephosphorylate sphingoid-1-phosphates (in Sphingolipid catabolism); PLPP1,2,3 dephosphorylate cytosolic sphingosine-1-phosphate (in Sphingolipid catabolism); PXLP-SGPL1 cleaves sphingoid-1-phosphates (in Sphingolipid catabolism)

Reaction 14: SPHK1 phosphorylates sphingoid
The cytosolic enzyme sphingosine kinase 1 (SPHK1) catalyzes the phosphorylation of sphingoids (SPG) to sphingoid 1-phosphate (S1P). The main product is sphingosine 1-phoshate, a bioactive lipid that acts extracellularly on G protein-coupled receptors of the S1P1/EDG-1 subfamily (Nava et al., 2000; Pitson et al., 2000; Wang et al., 2013; reviewed by Siow & Wattenberg, 2011). The isoforms SK1a, SK1b, and SK1c are produced through alternative splicing and show functional differences in their activity (reviewed by Hatoum et al., 2017). SPHK1 is regulated transcriptionally by transcription factors, cytokines, and micro-RNAs (reviewed by Bonica et al., 2020). Its activity is also modulated by posttranslational modifications and interactions with other proteins (reviewed by Pulkoski-Gross & Obeid, 2018). Through its product S1P, which is a multifunctional signaling lipid, SPHK1 is essential in inflammation processes (reviewed by Rauch, 2014). SPHK1 was also shown to be associated with cancer genesis, progression, and metastasic processes (Zhang et al., 2014).
Reaction: SPG [cytosol] + ATP [cytosol] -> ADP [cytosol] + H+ [cytosol] + S1P [cytoplasm]
Catalyst: SPHK1 [cytosol], lipid kinase activity
Evidence (PubMed): 24977491, 28415564, 10802064, 23602659, 21864225, 10947957, 33171624, 30591148
Follows, from another pathway: ACER1 hydrolyzes ceramide (endoplasmic reticulum) (in Sphingolipid catabolism); PLPP1,2,3 dephosphorylate cytosolic sphingosine-1-phosphate (in Sphingolipid catabolism)
Next: step 16, step 15
Leads on, in another pathway, to: SGPP1,2 dephosphorylate sphingoid-1-phosphates (in Sphingolipid catabolism); PLPP1,2,3 dephosphorylate cytosolic sphingosine-1-phosphate (in Sphingolipid catabolism); PXLP-SGPL1 cleaves sphingoid-1-phosphates (in Sphingolipid catabolism)

Reaction 15: SPNS2,MFSD2B transport S1P from cytosol to extracellular region
Several different transporters catalyze the secretion of sphingosine 1-phosphate (S1P). S1P is a signaling molecule that regulates many physiological processes in development and the immune system. S1P is produced inside cells, so it must be secreted to exert its effects through its receptors. Protein spinster homolog 2 (SPNS2) is an S1P transporter involved in S1P secretion and regulation of its levels in the lymph, thereby playing a role in lymphocyte trafficking (Nagahashi et al., 2013; Chen et al., 2023; reviewed by Spiegel et al., 2019). MFSD2A exports S1P and is mainly expressed in erythrocytes and platelets, having the function, together with SPNS2, of maintaining the blood-brain barrier (Kobayashi et al., 2018; reviewed by Ghaderi & Levkau, 2023). There is evidence in rats of S1P export by rat homologs of ABCA1, ABCA7, and ABCC1 (reviewed by Reitsema et al., 2014).
Reaction: S1P [cytoplasm] -> S1P [extracellular region]
Catalyst: SPNS2,MFSD2B [plasma membrane], sphingolipid intramembrane carrier activity
Where:
  SPNS2,MFSD2B = any of SPNS2, MFSD2B
Evidence (PubMed): 29563527, 37224812, 23180825, 30655317, 37390971
Leads on, in another pathway, to: PLPP1 dephosphorylates extracellular sphingosine-1-phosphate (in Sphingolipid catabolism); S1PR1 bind S1P (in Lysosphingolipid and LPA receptors)

Reaction 16: ABCC1,ABCG2 transport C18-S1P to extracellular region
The proton pumps ABCC1, ABCG2 transport sphing-4-enine 1-phosphate (sphingosine-1-phosphate, C18-S1P) out of cells. ABCC1 is mainly expressed in mast cells, fibroblasts, and endothelial cells (Mitra et al., 2006; Nieuwenhuis et al., 2009). Export of C18-S1P by ABCG2 has been shown in MCF-7 epithelial cells (Takabe et al., 2010). These processes support a role of C18-S1P secretion in mast cell migration, cytoprotection, maintenance of epithelial barriers, and cancer/multidrug resistance (reviewed by Reitsema et al., 2014).
Reaction: C18-S1P [cytosol] + H2O [cytosol] + ATP [cytosol] -> ADP [cytosol] + Pi [cytosol] + H+ [cytosol] + C18-S1P [extracellular region]
Catalyst: ABCC1,ABCG2 [plasma membrane], sphingolipid intramembrane carrier activity
Where:
  C18-S1P = sphingosine 1-phosphate(1-)
  ABCC1,ABCG2 = any of ABCC1, HC-ABCG2
  HC-ABCG2: with L-cystine (cross-link) at 603
Evidence (PubMed): 20110355, 17050692, 19370318
Leads on, in another pathway, to: PLPP1 dephosphorylates extracellular sphingosine-1-phosphate (in Sphingolipid catabolism)

Reaction 17: FA2H hydroxylates 1,2-saturated fatty acids
Fatty acid 2-hydroxylase (FA2H), an ER membrane-associated enzyme, catalyzes the cytochrome b5-dependent hydroxylation of free fatty acids on the saturated C2 position. 2-Hydroxylation of free fatty acids occurs before de novo ceramide synthesis. In mammals, 2-hydroxysphingolipids are abundant in the brain as components of the myelin lipids galactosylceramides and sulfatides (Alderson et al., 2004; Uchida et al., 2007; Guo et al., 2012; reviewed by Hama, 2009). Deficiency in FA2H causes a form of spastic paraplegia (SPG35, MIM:612319). A low expression level of FA2H correlates with a poor prognosis in many cancers (reviewed by Eckhardt, 2023).
Reaction: O2 [cytosol] + 2-saturated fatty acid [cytosol] + 2 H+ [cytosol] + 2 CYB5B:Fe2+ [endoplasmic reticulum membrane] -> 2-OH FA [cytosol] + 2 CYB5B:Fe3+ [endoplasmic reticulum membrane] + H2O [cytosol]
Catalyst: FA2H [endoplasmic reticulum membrane], fatty acid 2-hydroxylase activity
Where:
  2-saturated fatty acid = 2-saturated fatty acid anion
  2-OH FA = (2R)-2-hydroxy fatty acid anion
Evidence (PubMed): 22517924, 20026285, 36902339, 17355976, 15337768

Reaction 18: SPHK2 binds SPHK2 inhibitors
The bioactive sphingolipids ceramide, sphingosine and sphingosine-1-phosphate (S1P) are important signalling molecules whose balances can dictate cell fate. Ceramide and sphingosine enhance apoptosis and S1P promotes cell survival and proliferation. The sphingosine kinases (SPHKs) catalyse the production of S1P from sphingosine and are therefore central regulators of the sphingolipid rheostat. SPHKs are overexpressed in a variety of human cancers, making these enzymes potential molecular targets for cancer therapy.
Opaganib (ABC294640) selectively inhibits SPHK2 activity in vitro, attenuates S1P formation in intact cells and, in tissue culture, it suppresses the proliferation of a broad panel of tumor cell lines (Gao et al. 2012, French et al. 2010). Both isoforms of SPHK have been shown to regulate the replication or pathogenicity of many viruses (Wolf et al. 2019).
Other investigational SPHK2 inhibitors include ROMe (Lim et al. 2011), MP-A08 (Pitman et al. 2015) and SLM6071469 (Compound 10) (Sibley et al. 2020).
Reaction: SPHK2 inhibitors + SPHK2 -> SPHK2:SPHK2 inhibitors
Location: cytosol
Evidence (PubMed): 31783527, 25788259, 22970244, 21620961, 20061445, 31895563

Genes (37): ABCC1, ABCG2, CERS1, CERS2, CERS3, CERS4, CERS5, CERS6, CERT1, CSNK1G2, CYB5B, DEGS1, DEGS2, FA2H, KDSR, MFSD2B, ORMDL1, ORMDL2, ORMDL3, OSBP, PPM1L, PRKD1, PRKD2, PRKD3, SAMD8, SGMS1, SGMS2, SPHK1, SPHK2, SPNS2, SPTLC1, SPTLC2, SPTLC3, SPTSSA, SPTSSB, VAPA, VAPB